L-histidine biosynthesis in Salmonella gallinarum (strain 287/91 / NCTC 13346)

Class: Amino-acid biosynthesis

Sub-pathway: L-histidine from 5-phospho-alpha-D-ribose 1-diphosphate
Step 1 of 9: ATP phosphoribosyltransferase, gene hisG (SG2101), UniProt B5RBR1, EC 2.4.2.17
  1-(5-phospho-beta-D-ribosyl)-ATP + diphosphate = 5-phospho-alpha-D-ribose 1-diphosphate + ATP [RHEA:18473]
  Cofactors: Mg(2+)
  Regulation: Feedback inhibited by histidine.
  Location: Cytoplasm
  Evidence for the pathway: by sequence model
Step 4 of 9: 1-(5-phosphoribosyl)-5-[(5-phosphoribosylamino)methylideneamino] imidazole-4-carboxamide isomerase, gene hisA (SG2106), UniProt B5RBR6, EC 5.3.1.16
  1-(5-phospho-beta-D-ribosyl)-5-[(5-phospho-beta-D-ribosylamino)methylideneamino]imidazole-4-carboxamide = 5-[(5-phospho-1-deoxy-D-ribulos-1-ylimino)methylamino]-1-(5-phospho-beta-D-ribosyl)imidazole-4-carboxamide [RHEA:15469]
  Location: Cytoplasm
  Evidence for the pathway: by sequence model
Step 5 of 9: Imidazole glycerol phosphate synthase subunit HisF, gene hisF (SG2107), UniProt B5RBR7, EC 4.3.2.10
  5-[(5-phospho-1-deoxy-D-ribulos-1-ylimino)methylamino]-1-(5-phospho-beta-D-ribosyl)imidazole-4-carboxamide + L-glutamine = D-erythro-1-(imidazol-4-yl)glycerol 3-phosphate + 5-amino-1-(5-phospho-beta-D-ribosyl)imidazole-4-carboxamide + L-glutamate + H(+) [RHEA:24793]
  Location: Cytoplasm
  Evidence for the pathway: by sequence model
Step 7 of 9: Histidinol-phosphate aminotransferase, gene hisC (SG2103), UniProt B5RBR3, EC 2.6.1.9
  L-histidinol phosphate + 2-oxoglutarate = 3-(imidazol-4-yl)-2-oxopropyl phosphate + L-glutamate [RHEA:23744]
  Cofactors: pyridoxal 5'-phosphate
  Evidence for the pathway: by sequence model
